Organism: Burkholderia ambifaria (strain ATCC BAA-244 / DSM 16087 / CCUG 44356 / LMG 19182 / AMMD) (Burkholderia cepacia (strain AMMD))

Sub-pathway: riboflavin from 2-hydroxy-3-oxobutyl phosphate and 5-amino-6-(D-ribitylamino)uracil
Step 1 of 2: 6,7-dimethyl-8-ribityllumazine synthase, gene ribH (Bamb_0817), UniProt Q0BHJ7, EC 2.5.1.78
  (2S)-2-hydroxy-3-oxobutyl phosphate + 5-amino-6-(D-ribitylamino)uracil = 6,7-dimethyl-8-(1-D-ribityl)lumazine + phosphate + 2 H2O + H(+) [RHEA:26152]
  Function: Catalyzes the formation of 6,7-dimethyl-8-ribityllumazine by condensation of 5-amino-6-(D-ribitylamino)uracil with 3,4-dihydroxy-2-butanone 4-phosphate. This is the penultimate step in the biosynthesis of riboflavin.
  Evidence for the pathway: by sequence model

Pathway: riboflavin biosynthesis (cofactor biosynthesis) in Burkholderia ambifaria (strain ATCC BAA-244 / DSM 16087 / CCUG 44356 / LMG 19182 / AMMD) (Burkholderia cepacia (strain AMMD)).
